Candidate Homo sapiens genes, from OCR of the figure and alias matching: DNA2, FEN1, PIF1

Caption: Current model for Okazaki fragment maturation. The main pathway (thick arrows) involves very limited strand displacement by Pol δ, followed by FEN1 cutting of the single nucleotide flap. This process is iterated until all initiator RNA (iRNA; red) is degraded (Nick Translation). Excessive strand displacement is postulated to be rare (dotted arrows). It is reduced by the Exo activity of Pol δ (Idling), and enhanced by Pol32 or Pif1 (Long Flap Formation). The processing of long flaps requires Dna2. Regression of the resulting small flaps to the nick position is accomplished by FEN1 or the Exo activity of Pol δ.
Paper: Flexibility of Eukaryotic Okazaki Fragment Maturation through Regulated  Strand Displacement  Synthesis. Carrie M. Stith, et al. J Biol Chem. 2008 Dec 5;283(49):34129-34140. PMC2590699, F1
Pathway figure: Current model for Okazaki fragment maturation
